Biosynthesis of bacilysin in Bacillus velezensis FZB42

Organism: Bacillus velezensis FZB42 (NCBI taxon 326423)
Biosynthetic class: other
Locus: CP000560.1, positions 3593877-3601174. Evidence linking the locus to the compound: Knock-out studies; Gene expression correlated with compound production
Annotation: completeness complete, quality questionable.

Compounds
- bacilysin: C12H18N2O5, 270.1216 Da; SMILES C[C@@H](C(=O)OC(=O)[C@H](CC1CCC(=O)[C@H]2[C@@H]1O2)N)N; bioactivity: antibacterial; structure evidence: Mass spectrometry; database ids pubchem:160175

Genes, in cluster order
- ywfG (RBAM_034880, ABS75817.1): YwfG. predicted role: biosynthetic, additional; domain order Aminotran_1_2
- bacE (RBAM_034890, ABS75818.1): BacE. predicted role: transport
- bacD (RBAM_034900, ABS75819.1): BacD. predicted role: biosynthetic; domains bacilysin
- bacC (RBAM_034910, ABS75820.1): BacC. predicted role: biosynthetic, additional; domain order PKS_KR
- bacB (RBAM_034920, ABS75821.1): BacB
- bacA (RBAM_034930, ABS75822.1): BacA
- ywfA (RBAM_034940, ABS75823.1): YwfA. predicted role: transport

References: PMID 19061923, PMID 25261512, PMID 26268540